SynGO synapse annotation of Grid2ip
Organism: Mus musculus
Type: Gene Ontology causal activity model
Rationale: Figure 9 shows the ultrastructural localization of Delphilin (A-C, arrowheads) at Purkinje cell synapses. Fig. 9A): Delphilin labelling at parallel fibre synapses. Purkinje cell spines forming synaptic contact with parallel fibre terminals (PF). The quantitative analysis revealed a normal distribution of gold particles from presynapse to postsynapse, with a peak at 8-16 nm postsynaptic from the midline of the synaptic cleft (Fig. 9E). The postsynaptic membrane outside the PSD was associated with very low immunogold labelling (Fig. 9F). 18/01/2021 Dnyanada: The paper provides no information on the validation/specificity of the anti-Delphilin antibody used in the study.. Experimental description: For post-embedding immunogold analysis, adult mice (2 months of age) were perfused transcardially with 4% paraformaldehyde/0.1% glutaraldehyde in 0.1 M phosphate buffer (PB), pH 7.2 (p. 805)

Annotated activities:
1. activity of Grid2ip [electron microscopy, immunodetection assay: PMID 11826110]
   occurs in: postsynaptic density, intracellular component (part of parallel fiber to Purkinje cell synapse) [PMID 11826110]
2. activity of Grid2ip [electron microscopy, immunodetection assay: PMID 11826110]
   occurs in: postsynaptic density, intracellular component (part of glutamatergic synapse (part of cerebellum)) [PMID 11826110]

Gene products: Grid2ip